Reaction: UTP + 2 Flavodoxin reduced = 2 Flavodoxin semi oxidized + dUTP + H2O
Not balanced or not checked.

The same reaction in each source database:
- BiGG: DUTP C9H11N2O14P3 + 2 Flavodoxin semi oxidized + H2O H2O = 2 Flavodoxin reduced + 2 H+ + UTP C9H11N2O15P3

Names: Ribonucleoside-triphosphate reductase (UTP) (flavodoxin)

Source identifiers: BiGG RNTR4c2
MetaNetX MNXR104081
